# 3-hydroxy-D-aspartate aldolase
EC 4.1.3.41
Class: Lyases > Carbon-carbon lyases > Oxo-acid-lyases
Systematic name: 3-hydroxy-D-aspartate glyoxylate-lyase (glycine-forming)
Also called: D-3-hydroxyaspartate aldolase

Reaction:
  (1) threo-3-hydroxy-D-aspartate = glycine + glyoxylate
  (2) D-erythro-3-hydroxyaspartate = glycine + glyoxylate

Reactions in KEGG:
  threo-3-Hydroxy-D-aspartate <=> Glycine + Glyoxylate (R09717)
  D-erythro-3-Hydroxyaspartate <=> Glycine + Glyoxylate (R09718)

Substrates:
  threo-3-hydroxy-D-aspartate; D-erythro-3-hydroxyaspartate

Products:
  glycine; glyoxylate

Pathways:
  Glyoxylate and dicarboxylate metabolism (map00630)
  Metabolic pathways (map01100)
  Microbial metabolism in diverse environments (map01120)

Comment:
  A pyridoxal-phosphate protein. The enzyme, purified from the bacterium Paracoccus denitrificans IFO 13301, is strictly D-specific as to the alpha-position of the substrate, but accepts both the threo and erythro forms at the beta-position. The erythro form is a far better substrate (about 100-fold). The enzyme can also accept D-allothreonine, D-threonine, erythro-3-phenyl-D-serine and threo-3-phenyl-D-serine. Different from EC 4.1.3.14, erythro-3-hydroxy-L-aspartate aldolase. Requires a divalent cation, such as Mg2+, Mn2+ or Co2+.

Orthologs:
  3-hydroxy-D-aspartate aldolase (dhaa, bhcC, K18425)

History:
  EC 4.1.3.41 created 2011

References:
  Liu JQ et al. A novel enzyme, D-3-hydroxyaspartate aldolase from Paracoccus denitrificans IFO 13301: purification, characterization, and gene cloning. Appl Microbiol Biotechnol 62:53-60 (2003) PMID:12835921
